The proposed model for redox-mediated DSC differentiation
Redox-Mediated Endocytosis of a Receptor-Like Kinase during Distal Stem Cell Differentiation Depends on Its Tumor Necrosis Factor Receptor Domain. Yingying Qin, et al. Plant Physiol. 2019 Nov;181(3):1075-1095. PMC6836819, F9

The proposed model for redox-mediated DSC differentiation. A, Auxin signaling negatively modulates ROS accumulation in root tips and WOX5 expression. ACR4 stability is negatively mediated by abnormal redox status, which positively modulates the expression of PLT1 and PLT2. PLT1 and PLT2 are negative regulators of DSC differentiation. Blue arrows indicate positive regulation, red bars indicate inhibition, and dotted lines indicate indirect regulation. B, Redox-mediated trafficking routes of ACR4. Redox signal promotes the endocytosis of ACR4 through the trans-Golgi network/early endosome (TGN/EE) and MVB/LE. ACR4 (TNFR12C-A) does not respond to redox signals for protein endocytosis. ACR4 (ΔTNFR) cannot be trafficked from the endoplasmic reticulum (ER) to the Golgi and plasma membrane by secretion pathway, but might be transported into the MVB/LE or some unknown compartments, where it plays a role in redox signaling, and finally be degraded in vacuoles.
